TRBJ2-6
Organism: Homo sapiens
Identifier: A0A0A0MT70
Protein name: T cell receptor beta joining 2-6

Regulation collected from pathway and interaction resources:
- FOXP3 (Forkhead box protein P3) regulates transcription of TRBJ2-6 [HTRIdb; PMID 20554955]

Intercellular roles and location: plasma membrane, receptor